Curated chemical-gene interactions, Comparative Toxicogenomics Database
Organism: Coturnix japonica

Effects on cell and tissue processes:
- [decamethrin affects lipid catabolic process] which results in increased abundance of the compound, in Kidney (PMID 34216712)
- [Chlorpyrifos affects lipid oxidation] which results in increased abundance of the compound, in Brain (PMID 33166511)
- [Resveratrol results in decreased lipid oxidation] which results in decreased abundance of the compound, in Liver (PMID 21244525)
- [Thiamine affects lipid oxidation] which results in decreased abundance of the compound, in Brain (PMID 33166511)
- Thiamine inhibits the reaction [[Chlorpyrifos affects lipid oxidation] which results in increased abundance of the compound], in Brain (PMID 33166511)

Compound: Malondialdehyde (MeSH D008315)
